Pathway figure: Transcriptomic Analysis in Human 3D Skin Model Injected with Resorbable Hyaluronic Acid Fillers Reveals Foreign Body Response
Paper: Transcriptomic Analysis in Human 3D Skin Model Injected with Resorbable Hyaluronic Acid Fillers Reveals Foreign Body Response. Danyel G. J. Jennen, et al. Int J Mol Sci. 2022 Nov;23(21):13046. PMC9654658, F1
Possible Homo sapiens genes, matched automatically to the figure's text: IFNG, COIL, EOS, TH, TNF, TGFB1, TRA, TRB, HLA-DRA, IL15, IL10

Caption: Visualization of gene expression changes for the Phenion® Full-Thickness Skin model exposed to Bio-Alcamid®, RIVM preparations and Perfectha® fillers on the “Cytokines and inflammatory response pathway”.
